MNXR117324: RXN-12057.c

Reaction: H(+) (MNXM1) + adenosine 2'-phosphate (MNXM739538) = 2',3'-cyclophospho-AMP (MNXM2598) + H2O (WATER)
Mass and charge balanced.
Compounds:
- H(+) (MNXM1; mnx:PROTON), H, charge 1, SMILES [H+]
- adenosine 2'-phosphate (MNXM739538; chebi:77740), C10H12N5O7P, charge -2, SMILES NC1=C2N=CN([C@@H]3O[C@H](CO)[C@@H](O)[C@H]3OP(=O)([O-])[O-])C2=NC=N1
- 2',3'-cyclophospho-AMP (MNXM2598; chebi:60879), C10H11N5O6P, charge -1, SMILES NC1=NC=NC2=C1N=CN2[C@@H]1O[C@H](CO)[C@H]2OP(=O)([O-])O[C@H]21
- H2O (WATER; mnx:WATER), H2O, charge 0, SMILES [H]O[H]
EC numbers: 3.1.4.37 (2',3'-cyclic-nucleotide 3'-phosphodiesterase)

The same reaction in each source database:
- MetaCyc RXN-12057: adenosine 2',3'-cyclic monophosphate + H2O => H+ + adenosine 2'-monophosphate
- Rhea 37191: 2',3'-cyclophospho-AMP + H2O = adenosine 2'-phosphate + H(+)
- SABIO-RK 12073: H2O + 2',3'-Cyclic AMP = Adenosine 2'-phosphate
- ModelSEED rxn13185 (RXN-12057.c; ADP-ribose 2,3-cyclic phosphodiesterase): H2O + 2',3'-Cyclic AMP = H+ + AMP 2'-phosphate
